Curated chemical-gene interactions, Comparative Toxicogenomics Database
Organism: Mus musculus

Effects on cell and tissue processes:
- the compound results in increased positive regulation of retinoic acid receptor signaling pathway, in Embryo, Mammalian, Fibroblasts, Cell Line (PMID 26820057)

Compound: 4'-octyl-4-biphenylcarboxylic acid (MeSH C507710)
